Organism: Homo sapiens

Receptors in cell-cell communication lists:
1. CD151 (CD151 antigen): listed by Cellinker (via LIANA)
2. CD63 (CD63 antigen): listed by Cellinker (via LIANA)

Ligand: ITGA3
Protein name: Integrin alpha-3